Automatic matches of the figure's words to Homo sapiens gene names (unchecked): ALB, TNF, TP53, CXCL8, EGFR, INS, MUC5AC, VEGFA, ADIPOQ

Caption: Action relationships including activation (green), inhibition (red), expression (yellow), and binding (blue) between the genes which were related to the determined biochemical pathways
Paper: Highlighted role of “IL17 signaling pathway” in gastroesophageal reflux disease . Mona Zamanian Azodi, et al. Gastroenterol Hepatol Bed Bench. 2020 Winter;13(Suppl1):S68-S74. PMC7881399, F6
Pathway figure: Action relationships including activation (green), inhibition (red), expression (yellow), and binding (blue) between the genes which were related to the determined biochemical pathways
